mgat5 (ZFIN:ZDB-GENE-060616-238)
Organism: Danio rerio
Type: Gene Ontology causal activity model

Annotated activities:
- mgat5 acts causally upstream of or within tissue regeneration [mutant phenotype: PMID 27795824]
- mgat5 acts causally upstream of or within neuromast hair cell differentiation involved in neuromast regeneration [mutant phenotype: PMID 27795824]